# References for The Possible Outer Membrane Secretory Protein LeoA (LeoA) Family (TC 9.B.83)

Brown, E.A. and P.R. Hardwidge. (2007). Biochemical characterization of the enterotoxigenic Escherichia coli LeoA protein. Microbiology. 153:3776-3784.